Tetrahydrofolate interconversion in Synechococcus sp. (strain CC9902)

Class: One-carbon metabolism

Member: Bifunctional protein FolD, gene folD (Syncc9902_0737), UniProt Q3AYX2, EC 1.5.1.5, 3.5.4.9
  (6R)-5,10-methylene-5,6,7,8-tetrahydrofolate + NADP(+) = (6R)-5,10-methenyltetrahydrofolate + NADPH [RHEA:22812]
  (6R)-5,10-methenyltetrahydrofolate + H2O = (6R)-10-formyltetrahydrofolate + H(+) [RHEA:23700]
  Function: Catalyzes the oxidation of 5,10-methylenetetrahydrofolate to 5,10-methenyltetrahydrofolate and then the hydrolysis of 5,10-methenyltetrahydrofolate to 10-formyltetrahydrofolate.
  Evidence for the pathway: by sequence model
Member: Serine hydroxymethyltransferase, gene glyA (Syncc9902_2091), UniProt Q3AW18, EC 2.1.2.1
  (6R)-5,10-methylene-5,6,7,8-tetrahydrofolate + glycine + H2O = (6S)-5,6,7,8-tetrahydrofolate + L-serine [RHEA:15481]
  Cofactors: pyridoxal 5'-phosphate
  Location: Cytoplasm
  Function: Catalyzes the reversible interconversion of serine and glycine with tetrahydrofolate (THF) serving as the one-carbon carrier. This reaction serves as the major source of one-carbon groups required for the biosynthesis of purines, thymidylate, methionine, and other important biomolecules. Also exhibits THF-independent aldolase activity toward beta-hydroxyamino acids, producing glycine and aldehydes, via a retro-aldol mechanism.
  Evidence for the pathway: by sequence model
